Steroid biosynthesis in Geobacillus icigianus
Subsystem of Kulyashov2020 - Genome-Scale Metabolic Model for Geobacillus icigianus (BioModels BIOMD0000001091), a genome-scale metabolic model of Geobacillus icigianus. It holds 3 reactions and 5 genes.
The model assigns no subsystems; reactions are grouped by the KEGG pathway of their KEGG reaction, so a group may be only a fragment of its pathway.

1. rxn07312 (R07481), EC 2.1.1.41
   S-Adenosyl-L-methionine + Cycloartenol <-> S-Adenosyl-homocysteine + H+ + 24-Methylenecycloartanol  (cytosol)
   Genes: EP10_11260 and KFX32871.1

2. S-Adenosyl-L-methionine:zymosterol C-methyltransferase (SAM24MT), EC 2.1.1.41
   S-Adenosyl-L-methionine + Zymosterol <-> S-Adenosyl-homocysteine + Fecosterol + H+  (cytosol)
   Genes: EP10_11260 and KFX32871.1

3. squalene,NADPH:oxygen oxidoreductase (2,3-epoxidizing) (SQLEer), EC 1.14.13.132, 1.14.99.7
   H+ + NADPH + O2 + Supraene <-> Squalene 2,3-oxide + H2O + NADP  (cytosol)
   Genes: KFX35387.1 and KFX34910.1 and KFX32601.1

Genes: EP10_11260, KFX32871.1, KFX35387.1, KFX34910.1, KFX32601.1